Organism: Homo sapiens

Regulation collected from pathway and interaction resources:
- ATM (Serine-protein kinase ATM) acts on [this gene product] [SPIKE; PMID 17525332, 20164059]
- Signalling regulators without a cited paper, each acts on [this gene product]: CHEK1 [HPRD, PhosphoSite, iPTMnet]
- AR (Androgen receptor) regulates transcription of [this gene product] [HTRIdb; PMID 20610535]
- FOXP3 (Forkhead box protein P3) regulates transcription of [this gene product] [HTRIdb; PMID 20554955]
- Phosphorylation at Ser748 by CHEK1 [HPRD, PhosphoSite]
- Phosphorylation at Ser815 by CHEK1 [HPRD, PhosphoSite]

Intercellular roles and location: intracellular

Target: SLTM
Identifier: Q9NWH9
Protein name: SAFB-like transcription modulator